methyl ketone biosynthesis (engineered)

Organisms with evidence: Saccharomyces cerevisiae, Micrococcus luteus, Arabidopsis thaliana, Homo sapiens, Escherichia coli str. K-12 substr. MG1655, Pseudomonas putida KT2440, Cucumis sativus, Solanum lycopersicum, Solanum habrochaites
Source: MetaCyc

Steps:
1. a 2,3,4-saturated fatty acyl CoA + oxygen => a (2E)-2-enoyl-CoA + hydrogen peroxide (EC 1.3.3.6; RXN-11026)
   enzyme: fatty-acyl coenzyme A oxidase [Saccharomyces cerevisiae], encoded by POX1 (YGL205W); located in peroxisome
   enzyme: acyl-CoA oxidase [Saccharomyces cerevisiae], encoded by POX1 (YGL205W); activated by oleate; located in peroxisome
   enzyme: acyl coA oxidase [Micrococcus luteus], encoded by Mlut_11700 (C5CBS9)
   enzyme: acyl-CoA oxidase [Arabidopsis thaliana], encoded by ACX4 (At3g51840), ACX2 (At5g65110), ACX1 (At4g16760)
   enzyme: branched chain fatty acyl-CoA oxidase [Homo sapiens], encoded by ACOX2 (Q99424); cofactors: FAD; located in peroxisome
   enzyme: acyl-coenzyme A oxidase [Homo sapiens], encoded by ACOX1 (Q15067); located in peroxisome
   enzyme: acyl-CoA oxidase [Arabidopsis thaliana], encoded by ACX3 (At1g06290); cofactors: FAD; located in peroxisome
   enzyme: fatty acyl-CoA oxidase [Homo sapiens], encoded by ACOX1 (Q15067); cofactors: FAD; located in peroxisome
2. a (2E)-2-enoyl-CoA + H2O <=> a 2,3,4-saturated (3S)-3-hydroxyacyl-CoA (EC 4.2.1.17; ENOYL-COA-HYDRAT-RXN)
   enzyme: enoyl-CoA hydratase [Escherichia coli], encoded by fadB (b3846); inhibited by tris-hydrochloride, iodoacetamide
   enzyme: Enoyl-CoA hydratase, mitochondrial [Homo sapiens], encoded by ECHS1 (P30084); located in mitochondrion
   enzyme: enoyl-CoA hydratase [Homo sapiens], encoded by EHHADH (Q08426); located in peroxisome
   enzyme: (3S)-3-hydroxyacyl-CoA hydro-lyase, gene not recorded (protein multifunctional protein MFP II)
   enzyme: enoyl-CoA hydratase [Arabidopsis thaliana], encoded by AIM1 (At4g29010)
   enzyme: 2-enoyl-CoA hydratase, gene not recorded (protein multifunctional protein MFP III)
   enzyme: enoyl-CoA hydratase [Pseudomonas putida], encoded by fadB (PP_2136)
   enzyme: enoyl-CoA hydratase [Escherichia coli], encoded by fadJ (b2341); located in cytosol
   enzyme: enoyl-CoA hydratase [Cucumis sativus], encoded by MFP-a; located in peroxisome
3. a 2,3,4-saturated (3S)-3-hydroxyacyl-CoA + NAD+ <=> a 2,3,4-saturated 3-oxoacyl-CoA + NADH + H+ (EC 1.1.1.35; OHACYL-COA-DEHYDROG-RXN)
   enzyme: 3S-hydroxyacyl-CoA dehydrogenase [Homo sapiens], encoded by EHHADH (Q08426); located in peroxisome
   enzyme: Hydroxyacyl-coenzyme A dehydrogenase, mitochondrial [Homo sapiens], encoded by HADH (Q16836); located in mitochondrion
   enzyme: 3-hydroxyacyl-CoA dehydrogenase [Escherichia coli], encoded by fadB (b3846); inhibited by tris-hydrochloride, iodoacetamide
   enzyme: 3-hydroxyacyl-CoA dehydrogenase [Escherichia coli], encoded by fadJ (b2341); located in cytosol
   enzyme: 3-hydroxyacyl-CoA dehydrogenase [Pseudomonas putida], encoded by fadB (PP_2136)
   enzyme: 3-hydroxyacyl-CoA dehydrogenase [Arabidopsis thaliana], encoded by AT3G06860 (At3g06860)
   enzyme: 3-hydroxyacyl-CoA dehydrogenase type-2 [Homo sapiens], encoded by HSD17B10 (Q99714)
   enzyme: 3S-hydroxyacyl-CoA dehydrogenase [Cucumis sativus], encoded by MFP-a; located in peroxisome
4. a 2,3,4-saturated 3-oxoacyl-CoA + H2O => a 3-oxoacid + H+ + coenzyme A (EC 3.1.2.-; RXN-13247)
   enzyme: 3-oxoacyl-CoA hydrolase, gene not recorded
   enzyme: 3-oxoacyl-CoA hydrolase [Solanum lycopersicum], encoded by MKS2
5. a 3-oxoacid + H+ => a methyl ketone + CO2 (EC 4.1.1.-; RXN-13248; spontaneous)
   enzyme: 3-oxoacid decarboxylase [Lycopersicon hirsutum], encoded by MKS1 (E0YCS2); located in chloroplast
6. a fatty acid + coenzyme A + ATP => an acyl-CoA + AMP + diphosphate (EC 6.2.1.-; BUTYRATE--COA-LIGASE-RXN)
   no enzyme is linked to this step in the database

Genes (19): POX1, Mlut_11700, ACX4, ACOX2, ACX2, ACOX1, ACX1, ACX3, fadB, ECHS1, EHHADH, AIM1, fadJ, MFP-a, HADH, AT3G06860, HSD17B10, MKS2, MKS1

Identifier: PWY-7007
Pathway class: Generation of Precursor Metabolites and Energy
Expected taxonomic range: Eukaryota; Bacteria
